galanin(1-19) (rat/mouse)
Type: peptide

Targets:
GAL2 receptor [Galr2] (agonist; pKi 8.3; rat; PMID 9405385)
GAL3 receptor [Galr3] (agonist; pKi 8.2; rat; PMID 9405385)